Triamcinolone
Rattus norvegicus, Comparative Toxicogenomics Database, MeSH D014221

Triamcinolone results in decreased phosphorylation of protein:
- Akt1 (PMID 15187100)

Triamcinolone results in increased secretion of protein:
- Mb (PMID 19628585)
